Possible Mus musculus genes, matched automatically to the figure's text: hb, Dre, Myc, Myb

Caption: ABA-dependent and ABA-independent pathway work together to response drought and cold. Identified transcription factors included MYC, MYB, NAC and DREB.
Paper: Flower Bud Transcriptome Analysis of Sapium sebiferum (Linn.) Roxb. and Primary Investigation of Drought Induced Flowering: Pathway Construction and G-Quadruplex Prediction Based on Transcriptome. Minglei Yang, et al. PLoS One. 2015;10(3):e0118479. PMC4349590, F9
Pathway figure: Flower Bud Transcriptome Analysis of Sapium sebiferum (Linn.) Roxb. and Primary Investigation of Drought Induced Flowering: Pathway Construction and G-Quadruplex Prediction Based on Transcriptome
